Perflutren (JAN/USAN/INN)
KEGG drug D01738
Also called: Definity (TN)

## Properties
Formula: C3F8
Exact mass: 187.9872
Mol weight: 188.02

## Efficacy
Diagnostic (ultrasound contrast, cardiac)

## Classification
Anatomical Therapeutic Chemical (ATC) classification > V VARIOUS > V08 CONTRAST MEDIA > V08D ULTRASOUND CONTRAST MEDIA > V08DA Ultrasound contrast media > V08DA01 Perflutren, human albumin microspheres
Anatomical Therapeutic Chemical (ATC) classification > V VARIOUS > V08 CONTRAST MEDIA > V08D ULTRASOUND CONTRAST MEDIA > V08DA Ultrasound contrast media > V08DA04 Perflutren, phospholipid microspheres
New drug approvals in the USA [br08319.html] > New molecular entities and new therapeutic biological products
New drug approvals in Europe [br08329.html] > European public assessment reports (EPAR) authorised medicine
New drug approvals in the USA, Europe and Japan [br08328.html] > Approval dates by FDA, EMA and PMDA

## Comment
ATC code: V08DA01 V08DA04
Product: D01738<US>

## Cross-references
CAS: 76-19-7
PubChem: 7848801
ChEBI: 31980
LigandBox: D01738
J-GLOBAL: J353K
